Reaction: S-adenosyl-L-homocysteine (MNXM1102167) + H(+) (MNXM1) + an N2-methylguanine10 in tRNA (MNXM9191) = S-adenosyl-L-methionine (MNXM1363767) + a guanine10 in tRNA (MNXM5777)
Mass and charge balanced.
Compounds:
- S-adenosyl-L-homocysteine (MNXM1102167; chebi:57856), C14H20N6O5S, charge 0, SMILES NC1=NC=NC2=C1N=CN2[C@@H]1O[C@H](CSCC[C@H]([NH3+])C(=O)[O-])[C@@H](O)[C@H]1O
- H(+) (MNXM1; mnx:PROTON), H, charge 1, SMILES [H+]
- an N2-methylguanine10 in tRNA (MNXM9191; metacycM:tRNA-Containing-N2-Methylguanine-10), C11H13N5O11P2*2, charge -2, SMILES [*]OP(=O)([O-])OC[C@H]1O[C@@H](N2C=NC3=C2N=C(NC)NC3=O)[C@H](O)[C@@H]1OP(=O)([O-])O[*]
- S-adenosyl-L-methionine (MNXM1363767; chebi:59789), C15H23N6O5S, charge 1, SMILES C[S+](CC[C@H]([NH3+])C(=O)[O-])C[C@H]1O[C@@H](N2C=NC3=C2N=CN=C3N)[C@H](O)[C@@H]1O
- a guanine10 in tRNA (MNXM5777; metacycM:Guanine10-in-tRNA), C10H11N5O11P2*2, charge -2, SMILES [*]OP(=O)([O-])OC[C@H]1O[C@@H](N2C=NC3=C2N=C(N)NC3=O)[C@H](O)[C@@H]1OP(=O)([O-])O[*]

The same reaction in each source database:
- MetaCyc: S-adenosyl-L-methionine + a guanine10 in tRNA => an N2-methylguanine10 in tRNA + S-adenosyl-L-homocysteine + H+
- ModelSEED: S-Adenosyl-L-methionine + Guanine10-in-tRNA = S-Adenosyl-homocysteine + H+ + tRNA-Containing-N2-Methylguanine-10

Names: tRNA (guanine10-N2)-methyltransferase; PAB1283; PabTrm-G10; PabTrm-m2 2G10 enzyme; S-adenosyl-L-methionine:tRNA (guanine10-N2)-dimethyltransferase; Trm-G10; N(2),N(2)-dimethylguanosine tRNA methyltransferase; RXN-12369.c; tRNA (guanine(10)-N(2))-methyltransferase
EC numbers: 2.1.1.214 (tRNA (guanine(10)-N(2))-methyltransferase)
Source identifiers: MetaCyc RXN-12369, MetaCyc RXN-12374, ModelSEED rxn22829
MetaNetX MNXR117506
